iCN900: One carbon pool by folate
Organism: Clostridioides difficile 630
15 reactions and 14 genes.

- 5-Formiminotetrahydrofolate + 2 H+ => 5,10-Methenyltetrahydrofolate + Ammonium in the cytosol. Formimidoyltransferase cyclodeaminase reversible (EC 4.3.1.4), encoded by fchA [CD630_07190].
- N1-(5-Phospho-D-ribosyl)glycinamide + H2O + 5,10-Methenyltetrahydrofolate => N2-Formyl-N1-(5-phospho-D-ribosyl)glycinamide + 2 H+ + 5,6,7,8-Tetrahydrofolate in the cytosol. FGFT_1, encoded by purN [CD630_02220].
- Formaldehyde + 5,6,7,8-Tetrahydrofolate => H2O + 5,10-Methylenetetrahydrofolate in the cytosol. Fldact, no gene assigned. Closed in the default model.
- Reduced ferredoxin + 3 H+ + 5,10-Methylenetetrahydrofolate => 5-Methyltetrahydrofolate + Oxidized ferredoxin in the cytosol. MRF, encoded by metF [CD630_07220].
- 5-Methyltetrahydrofolate + Corrinoid Fe-S protein + H+ => Methylated corrinoid Fe-S protein + 5,6,7,8-Tetrahydrofolate in the cytosol. MHFMT, encoded by CD630_07270.
- Carbon monoxide + CoA + Methylated corrinoid Fe-S protein => Acetyl-CoA + Corrinoid Fe-S protein + 3 H+ in the cytosol. COMCOA, encoded by (CD630_07260 and CD630_07250) or CD07280.
- S Aminomethyldihydrolipoylprotein + 5,6,7,8-Tetrahydrofolate => Dihydrolipolprotein + 5,10-Methylenetetrahydrofolate + Ammonium in the cytosol. Glycine cleavage complex (EC 2.1.2.10), encoded by gcvTPA [CD630_16570].
- 2 H+ + 5,10-Methylenetetrahydrofolate + NADH => 5-Methyltetrahydrofolate + NAD+ in the cytosol. 5,10-methylenetetrahydrofolate reductase (NADH) (EC 1.5.1.20), encoded by metF [CD630_07220].
- 5,10-Methylenetetrahydrofolate + NAD+ => 5,10-Methenyltetrahydrofolate + NADH in the cytosol. Methylenetetrahydrofolate dehydrogenase  NAD (EC 1.5.1.15), encoded by folD [CD630_07200].
- H2O + 5,10-Methenyltetrahydrofolate => 5-Formyltetrahydrofolate + H+ in the cytosol. Tetrahydrofolate aminomethyltransferase (EC 2.1.2.10), encoded by glyA [CD630_27260] or glyA1 [CD630_28340].
- 5-Formyltetrahydrofolate + ATP => ADP + 5,10-Methenyltetrahydrofolate + Phosphate in the cytosol. 5 formethyltetrahydrofolate cyclo ligase (EC 6.3.3.2), encoded by CD630_34560.
- H2O + 5,10-Methenyltetrahydrofolate <=> 10-Formyltetrahydrofolate + H+ in the cytosol. Methenyltetrahydrofolate cyclohydrolase (EC 3.5.4.9, 1.5.1.15), encoded by fchA [CD630_07190].
- 5,10-Methylenetetrahydrofolate + NADP+ => 5,10-Methenyltetrahydrofolate + NADPH in the cytosol. Methylenetetrahydrofolate dehydrogenase (NADP) (EC 1.5.1.5), encoded by folD [CD630_07200].
- ATP + Formate + 5,6,7,8-Tetrahydrofolate => 10-Formyltetrahydrofolate + ADP + Phosphate in the cytosol. Formate-tetrahydrofolate ligase (EC 6.3.4.3), encoded by fhs [CD630_07180].
- 7,8-Dihydrofolate + H+ + NADPH => NADP+ + 5,6,7,8-Tetrahydrofolate in the cytosol. Dihydrofolate reductase (EC 1.5.1.3), encoded by fabG [CD630_25770].

Genes: purN, fchA, fabG, metF, CD630_07260, CD630_07250, CD07280, glyA, glyA1, folD, CD630_07270, CD630_34560, gcvTPA, fhs